microRNA: hsa-miR-548ah-5p
Species: Homo sapiens
Database: miRTarBase
Content: experimentally tested microRNA to target interactions; genes are those of the organism named

Weak evidence from HITS-CLIP, PMID 19536157 (2):
- PEA15 (proliferation and apoptosis adaptor protein 15)
- RHOH (ras homolog family member H)

Weak evidence from HITS-CLIP, PMID 23313552 (9):
RBMXL1, SFT2D2, THAP6, MINK1, HIF1A, HIPK3, CPS1, MYPN, THEM4

Weak evidence from HITS-CLIP, PMID 23706177 (1):
GJD3

Weak evidence from HITS-CLIP, PMID 23824327 (14):
- APPL1 (adaptor protein, phosphotyrosine interacting with PH domain and leucine zipper 1)
- BRI3BP (BRI3 binding protein)
- CBX8 (chromobox 8)
- CDIN1 (CDAN1 interacting nuclease 1)
- FAXC (failed axon connections homolog, metaxin like GST domain containing)
- HYCC2 (hyccin PI4KA lipid kinase complex subunit 2)
- KCNK10 (potassium two pore domain channel subfamily K member 10)
- KIAA0232 (KIAA0232)
- LIAS (lipoic acid synthetase)
- MEMO1 (mediator of cell motility 1)
- OSTM1 (osteoclastogenesis associated transmembrane protein 1)
- PAK6 (p21 (RAC1) activated kinase 6)
- SH3KBP1 (SH3 domain containing kinase binding protein 1)
- USP32 (ubiquitin specific peptidase 32)

Weak evidence from HITS-CLIP, PMID 24906430 (1):
- PRKCB (protein kinase C beta)

Weak evidence from HITS-CLIP, PMID 28735896 (2):
CPE, PFKFB3

Weak evidence from PAR-CLIP, HITS-CLIP, PMID 21572407 (2):
- CERCAM (cerebral endothelial cell adhesion molecule)
- USP48 (ubiquitin specific peptidase 48)

Weak evidence from PAR-CLIP, PMID 20371350 (34):
- SNAP47 (synaptosome associated protein 47)
- KCNB1 (potassium voltage-gated channel subfamily B member 1)
- RBM12B (RNA binding motif protein 12B)
- NUS1 (NUS1 dehydrodolichyl diphosphate synthase subunit)
- HMGB2 (high mobility group box 2)
- LIMA1 (LIM domain and actin binding 1)
- CAV1 (caveolin 1)
- ZNF714 (zinc finger protein 714)
- LRPAP1 (LDL receptor related protein associated protein 1)
- CKAP2 (cytoskeleton associated protein 2)
- EIF4A2 (eukaryotic translation initiation factor 4A2)
- HAUS8 (HAUS augmin like complex subunit 8)
- GPR137B (G protein-coupled receptor 137B)
- RPL17-C18orf32 (RPL17-C18orf32 readthrough)
- DGAT2 (diacylglycerol O-acyltransferase 2)
- TXNIP (thioredoxin interacting protein)
- DESI1 (desumoylating isopeptidase 1)
- AKAP17A (A-kinase anchoring protein 17A)
- TRIM27 (tripartite motif containing 27)
- F2R (coagulation factor II thrombin receptor)
- NKIRAS1 (NFKB inhibitor interacting Ras like 1)
- CCDC71L (coiled-coil domain containing 71 like)
- RPRD2 (regulation of nuclear pre-mRNA domain containing 2)
- CRK (CRK proto-oncogene, adaptor protein)
- MIMS1 (mitochondrial inner membrane structural 1)
- YTHDF3 (YTH N6-methyladenosine RNA binding protein F3)
- DSPP (dentin sialophosphoprotein)
- CEP43 (centrosomal protein 43)
- ITGB1 (integrin subunit beta 1)
- LRP12 (LDL receptor related protein 12)
- SMG1 (SMG1 nonsense mediated mRNA decay associated PI3K related kinase)
- RUNX3 (RUNX family transcription factor 3)
- C18orf32 (chromosome 18 open reading frame 32)
- ZBTB37 (zinc finger and BTB domain containing 37)

Weak evidence from PAR-CLIP, PMID 21572407 (74):
TRAPPC2, PVR, SIPA1L2, PHAF1, EGLN3, FOXJ2, RRN3, TPRG1L, TAF6, RAP2C, LUZP2, EFCAB14, RLIM, RHOC, OCLN, RPS15A, FJX1, CBX1, SIK1, DNAJC28, MED17, ISOC1, ULK1, RUFY2, YWHAZ,
RAB4A, PRICKLE2, SAMD12, F2RL3, RPS6KA5, CAMLG, GLO1, ADAMTS9, SLC25A46, TNKS2, SH3GLB1, EIF3H, XIAP, ARSJ, SAMD8, PEX2, PLRG1, ADAR, EPHA4, KLHL15, WDR13, GDF11, PLS1, TNFRSF21, ZCCHC2,
CXCL10, SLC5A3, ATXN1, FCF1, RPF2, IFNGR1, ZC3HAV1, UBXN2A, H2BC5, CLIC4, MAPK1, DYRK2, RGMB, PTPDC1, RAB39B, ENPP5, ZBTB18, TMEM200C, SCD, FOXC1, ZNF805, FOXJ3, FMNL2, PAFAH1B2

Weak evidence from PAR-CLIP, PMID 22012620 (20):
- CAPRIN2 (caprin family member 2)
- CLEC12B (C-type lectin domain family 12 member B)
- DNAJC10 (DnaJ heat shock protein family (Hsp40) member C10)
- EIF4H (eukaryotic translation initiation factor 4H)
- ELAVL2 (ELAV like RNA binding protein 2)
- FNBP1L (formin binding protein 1 like)
- H1-0 (H1.0 linker histone)
- KMT5B (lysine methyltransferase 5B)
- MTPAP (mitochondrial poly(A) polymerase)
- RNASEH1 (ribonuclease H1)
- RTTN (rotatin)
- SERF1A (small EDRK-rich factor 1A)
- SERF1B (small EDRK-rich factor 1B)
- STC2 (stanniocalcin 2)
- TBL1XR1 (TBL1X/Y related 1)
- TGFBR2 (transforming growth factor beta receptor 2)
- U2SURP (U2 snRNP associated SURP domain containing)
- XIRP2 (xin actin binding repeat containing 2)
- ZNF264 (zinc finger protein 264)
- ZNF93 (zinc finger protein 93)

Weak evidence from PAR-CLIP, PMID 22100165 (14):
- TP53INP1 (tumor protein p53 inducible nuclear protein 1)
- LLPH (LLP homolog, long-term synaptic facilitation factor)
- SRSF11 (serine and arginine rich splicing factor 11)
- WNK3 (WNK lysine deficient protein kinase 3)
- SREK1IP1 (SREK1 interacting protein 1)
- TSR1 (TSR1 ribosome maturation factor)
- ZNF623 (zinc finger protein 623)
- NRIP3 (nuclear receptor interacting protein 3)
- TMEM9B (TMEM9 domain family member B)
- WDR77 (WD repeat domain 77)
- TBC1D8 (TBC1 domain family member 8)
- GLIS3 (GLIS family zinc finger 3)
- NUP42 (nucleoporin 42)
- NPNT (nephronectin)

Weak evidence from PAR-CLIP, PMID 22291592 (4):
- ABHD17B (abhydrolase domain containing 17B, depalmitoylase)
- FEM1C (fem-1 homolog C)
- TENT5A (terminal nucleotidyltransferase 5A)
- TRIM31 (tripartite motif containing 31)

Weak evidence from PAR-CLIP, PMID 23446348 (47):
ACTR2, ACVR1B, ANKRD52, BNIP2, BTF3L4, BTG3, C9orf40, CD59, CENPQ, CEP97, COX19, CRLF3, DCK, DENND11, DNTTIP2, ENO4, EPS15L1, FOXK2, FZD9, GINS4, GRB10, ITM2C, KIF23, KLHL36, LAPTM4B,
LZIC, MARCHF6, MDM2, MSANTD4, NACC2, NAGK, NARS1, NIBAN1, NIPA1, PCBP2, PFKP, RAB11FIP1, RAP1B, REST, SEPTIN2, SGMS2, SP4, SRSF2, TMEM242, USF3, ZNF780A, ZNF850

Weak evidence from PAR-CLIP, PMID 23592263 (72):
ZNFX1, TFAM, ZFYVE21, RRAS2, TRIP10, NPAT, PXK, ATL3, MKNK2, COIL, CCND1, CRCP, NIN, TMEM64, F3, PRXL2C, FBXL5, BZW1, APEX1, POFUT3, ANKRD11, CAPN15, MYLIP, BCL2L11, RRM2,
ZFYVE26, SEMA7A, B2M, SMIM13, DUSP2, ANKRD33B, NUFIP2, BMP2, BTG2, PPP1R15B, ERGIC2, NEDD9, EMSY, TPM4, SGPL1, KIAA0513, AKR7A2, G2E3, SLC22A23, POU2F1, AKAP11, FEM1B, CD55, CHSY1, ATP6V0B,
ATXN7L3B, MIDN, DCAF8, UGCG, ZBTB33, LARP1, PTP4A1, NFAT5, KLF6, HSPA8, PURB, S100A11, KRT10, HBP1, ZFYVE9, STMN1, RAB5B, ZNF3, ANKH, CNOT6L, RBPJ, SPAM1

Weak evidence from PAR-CLIP, PMID 24398324 (7):
KIAA1191, TMEM127, GIGYF1, MAPRE3, GATA6, PTPN4, IGF1R

Weak evidence from PAR-CLIP, PMID 26701625 (3):
SATB2 COL1A1 FOXK1

Weak evidence from PAR-CLIP, PMID 27292025 (13):
ARL5A CCDC198 DSEL EVC GLB1L3 HCCS IRAK2 MDM4 NCLN NR3C1 PMAIP1 SESN1 ZNF716
